Equation: (2E,6E)-farnesyl diphosphate = (3S)-(+)-asterisca-2(9),6-diene + diphosphate
Participants:
- (2E,6E)-farnesyl diphosphate [2-trans,6-trans-farnesyl diphosphate(3−)]: CHEBI:175763; formula C15H25O7P2, charge -3; SMILES CC(C)=CCC/C(C)=C/CC/C(C)=C/COP(=O)([O-])OP(=O)([O-])[O-]
- (3S)-(+)-asterisca-2(9),6-diene: CHEBI:137531; formula C15H24, charge 0; SMILES C/C1=C/CC[C@H](C)C2=C(C1)CC(C)(C)C2
- diphosphate [diphosphate(3−)]: CHEBI:33019; formula HO7P2, charge -3; SMILES O=P([O-])([O-])OP(=O)([O-])O
Reaction SMILES (left to right): CC(C)=CCC/C(C)=C/CC/C(C)=C/COP(=O)([O-])OP(=O)([O-])[O-]>>C/C1=C/CC[C@H](C)C2=C(C1)CC(C)(C)C2.O=P([O-])([O-])OP(=O)([O-])O
Status: approved, chemically balanced.

Enzymes curated in Swiss-Prot (1 proteins, 1 organisms):
- Dictyostelium discoideum (Social amoeba): TPS2 (Q7KWU0; physiological direction left-to-right; experimental; PMID:27862766)

Literature: PMID:27790999, PMID:27862766

Enzyme classification: EC 4.2.3.161, (3S)-(+)-asterisca-2(9),6-diene synthase
Gene Ontology function: GO:0120086 (3S)-(+)-asterisca-2(9),6-diene synthase activity
Cross-references: MetaCyc RXN-18788; KEGG R11826
Rhea entry RHEA:53632.
